Pathway: L-methionine biosynthesis via salvage pathway
Organism: Citrifermentans bemidjiense (strain ATCC BAA-1014 / DSM 16622 / JCM 12645 / Bem) (Geobacter bemidjiensis)

Class: Amino-acid biosynthesis

Sub-pathway: L-methionine from S-methyl-5-thio-alpha-D-ribose 1-phosphate
Step 1 of 6: Methylthioribose-1-phosphate isomerase, gene mtnA (Gbem_3646), UniProt B5ED21, EC 5.3.1.23
  5-(methylsulfanyl)-alpha-D-ribose 1-phosphate = 5-(methylsulfanyl)-D-ribulose 1-phosphate [RHEA:19989]
  Function: Catalyzes the interconversion of methylthioribose-1-phosphate (MTR-1-P) into methylthioribulose-1-phosphate (MTRu-1-P).
  Evidence for the pathway: by sequence model
